prl (ZFIN:ZDB-GENE-030513-1)
Organism: Danio rerio
Type: Gene Ontology causal activity model

Annotated activities:
- prl acts causally upstream of or within monoatomic ion homeostasis [PMID 26726070]
- prl acts causally upstream of or within negative regulation of apoptotic process [PMID 19032987]
- prl acts causally upstream of or within multicellular organismal response to stress [PMID 25748166]